ISPF, 2-C-methyl-D-erythritol 2,4-cyclodiphosphate synthase (Arabidopsis thaliana)

Lipid-related gene in the LIPID MAPS Proteome Database (LMP009669). Gene ID 842700. UniProt Q9CAK8.

Synonyms: 2C-METHYL-D-ERYTHRITOL 2; 4-CYCLODIPHOSPHATE SYNTHASE; isoprenoid F; ISPF; MECPS; T12P18.1; T12P18_1
Alternate names: 2-C-methyl-D-erythritol 2,4-cyclodiphosphate synthase
EC Number: 4.6.1.12
Summary: Encodes a protein with 2C-methyl-D-erythritol 2,4-cyclodiphosphate synthase activity. The protein's activity was confirmed by heterologous expression of phenotypic complementation of the E. coli ispF mutant. Plants defective in this gene display an albino lethal phenotype.Homolog of E. coli IspF
Catalytic Activity: 2-phospho-4-(cytidine 5'-diphospho)-2-C- methyl-D-erythritol = 2-C-methyl-D-erythritol 2,4-cyclodiphosphate + CMP.
Cofactor: Name=a divalent metal cation; Xref=ChEBI:CHEBI:60240; Evidence={ECO:0000269 PubMed:17660251}; Note=Binds 1 divalent metal cation per subunit. {ECO:0000269 PubMed:17660251};
Disruption Phenotype: Albino phenotype and seedling lethal when homozygous. The phenotype is caused by an early arrest in chloroplast differentiation. {ECO:0000269 PubMed:16231155}.
Function: Enzyme of the plastid non-mevalonate pathway for isoprenoid biosynthesis that converts 4-diphosphocytidyl-2C- methyl-D-erythritol 2-phosphate into 2C-methyl-D-erythritol 2,4- cyclodiphosphate and CMP. Also converts 4-diphosphocytidyl-2C- methyl-D-erythritol into 2C-methyl-D-erythritol 3,4-cyclophosphate and CMP. Is essential for chloroplast development. {ECO:0000269 PubMed:16231155}.
Induction: Circadian-regulated with a peak in the late period of dark phase and early period of the light phase. {ECO:0000269 PubMed:15863698}.
Pathway: Isoprenoid biosynthesis; isopentenyl diphosphate biosynthesis via DXP pathway; isopentenyl diphosphate from 1- deoxy-D-xylulose 5-phosphate: step 4/6.
Similarity: Belongs to the IspF family. {ECO:0000305}.
Subcellular Location: Plastid, chloroplast stroma {ECO:0000305 PubMed:18236010}.
Subunit: Homotrimer. {ECO:0000269 PubMed:17660251}.
KEGG pathways: Biosynthesis of secondary metabolites; Metabolic pathways; Terpenoid backbone biosynthesis
GO function: 2-C-methyl-D-erythritol 2,4-cyclodiphosphate synthase activity (IGI); metal ion binding (IEA)
GO process: carotenoid biosynthetic process (IMP); chlorophyll biosynthetic process (IMP); isopentenyl diphosphate biosynthetic process, methylerythritol 4-phosphate pathway (IEA)
GO component: chloroplast (IDA); chloroplast stroma (IDA)
Domains: 2-C-methyl-D-erythritol 2,4-cyclodiphosphate synthase; 2-C-methyl-D-erythritol 2,4-cyclodiphosphate synthase, conserved site